3,6-dichloro-4-methylcatechol (cpd22850) in ModelSEED biochemistry

formula C7H6Cl2O2, charge 0, mass 192.0; SMILES Cc1cc(Cl)c(O)c(O)c1Cl; InChIKey CHQNQSPYETYIHI-UHFFFAOYSA-N

MetaCyc CPD-10855

Formed in:
- NAD + 2,5-dichlorotoluene dihydrodiol => NADH + H+ + 3,6-dichloro-4-methylcatechol (rxn20852)
Consumed in:
- O2 + 3,6-dichloro-4-methylcatechol => 2 H+ + 2,5-dichloro-3-methyl-muconate (rxn20854)